(2E)-dodecenoyl-CoA + NADH + H(+) = dodecanoyl-CoA + NAD(+)
Rhea reaction RHEA:45408

Participants:
- (2E)-dodecenoyl-CoA [trans-dodec-2-enoyl-CoA(4−)]: CHEBI:57330; formula C33H52N7O17P3S, charge -4; SMILES CCCCCCCCC/C=C/C(=O)SCCNC(=O)CCNC(=O)[C@H](O)C(C)(C)COP(=O)([O-])OP(=O)([O-])OC[C@H]1O[C@@H](n2cnc3c(N)ncnc32)[C@H](O)[C@@H]1OP(=O)([O-])[O-]
- NADH [NADH(2−)]: CHEBI:57945; formula C21H27N7O14P2, charge -2; SMILES NC(=O)C1=CN([C@@H]2O[C@H](COP(=O)([O-])OP(=O)([O-])OC[C@H]3O[C@@H](n4cnc5c(N)ncnc54)[C@H](O)[C@@H]3O)[C@@H](O)[C@H]2O)C=CC1
- H(+) [hydron]: CHEBI:15378; formula H, charge 1; SMILES [H+]
- dodecanoyl-CoA [lauroyl-CoA(4−)]: CHEBI:57375; formula C33H54N7O17P3S, charge -4; SMILES CCCCCCCCCCCC(=O)SCCNC(=O)CCNC(=O)[C@H](O)C(C)(C)COP(=O)([O-])OP(=O)([O-])OC[C@H]1O[C@@H](n2cnc3c(N)ncnc32)[C@H](O)[C@@H]1OP(=O)([O-])[O-]
- NAD(+) [NAD(1−)]: CHEBI:57540; formula C21H26N7O14P2, charge -1; SMILES NC(=O)c1ccc[n+]([C@@H]2O[C@H](COP(=O)([O-])OP(=O)([O-])OC[C@H]3O[C@@H](n4cnc5c(N)ncnc54)[C@H](O)[C@@H]3O)[C@@H](O)[C@H]2O)c1
Reaction SMILES (left to right): CCCCCCCCC/C=C/C(=O)SCCNC(=O)CCNC(=O)[C@H](O)C(C)(C)COP(=O)([O-])OP(=O)([O-])OC[C@H]1O[C@@H](N2C=NC3=C2N=CN=C3N)[C@H](O)[C@@H]1OP(=O)([O-])[O-].NC(=O)C1=CN([C@@H]2O[C@H](COP(=O)([O-])OP(=O)([O-])OC[C@H]3O[C@@H](N4C=NC5=C4N=CN=C5N)[C@H](O)[C@@H]3O)[C@@H](O)[C@H]2O)C=CC1.[H+]>>CCCCCCCCCCCC(=O)SCCNC(=O)CCNC(=O)[C@H](O)C(C)(C)COP(=O)([O-])OP(=O)([O-])OC[C@H]1O[C@@H](N2C=NC3=C2N=CN=C3N)[C@H](O)[C@@H]1OP(=O)([O-])[O-].NC(=O)C1=CC=C[N+]([C@@H]2O[C@H](COP(=O)([O-])OP(=O)([O-])OC[C@H]3O[C@@H](N4C=NC5=C4N=CN=C5N)[C@H](O)[C@@H]3O)[C@@H](O)[C@H]2O)=C1
Status: approved, chemically balanced.

Enzymes curated in Swiss-Prot (2 proteins, 2 organisms):
- Mycobacterium tuberculosis (strain ATCC 25618 / H37Rv): inhA, Enoyl-[acyl-carrier-protein] reductase [NADH] (P9WGR1; physiological direction left-to-right; experimental; PMID:10521269, PMID:21143326, PMID:7599116)
- Mycolicibacterium smegmatis (strain ATCC 700084 / mc(2)155) (Mycobacterium smegmatis): inhA, Enoyl-[acyl-carrier-protein] reductase [NADH] (P42829; physiological direction left-to-right; experimental; PMID:10869086)

Literature: PMID:10521269, PMID:7599116
